Pathway: GMP biosynthesis
Organism: Brucella abortus (strain 2308)

Class: Purine metabolism

Sub-pathway: GMP from XMP (L-Gln route)
Step 1 of 1: GMP synthase [glutamine-hydrolyzing], gene guaA (BAB2_0842), UniProt Q2YK38, EC 6.3.5.2
  XMP + L-glutamine + ATP + H2O = GMP + L-glutamate + AMP + diphosphate + 2 H(+) [RHEA:11680]
  Function: Catalyzes the synthesis of GMP from XMP.
  Evidence for the pathway: by sequence model
